Imatinib Mesylate
Danio rerio, Comparative Toxicogenomics Database, MeSH D000068877

Imatinib Mesylate results in decreased expression of mRNA:
- igf2a, vegfaa (PMID 31278918)

Effects on cell and tissue processes:
- Imatinib Mesylate affects hatching, in Ovarian Follicle (PMID 31278918)
- Imatinib Mesylate affects larval development, in Ovarian Follicle (PMID 31278918)
- Imatinib Mesylate results in increased negative regulation of fertilization, in Ovarian Follicle (PMID 31278918)
- Imatinib Mesylate results in increased negative regulation of flagellated sperm motility, in Ovarian Follicle (PMID 31278918)
- Imatinib Mesylate results in increased negative regulation of ovarian follicle development, in Ovarian Follicle (PMID 31278918)
- Imatinib Mesylate results in decreased spermatogenesis, in Ovarian Follicle (PMID 31278918)
